# hsa-miR-489-5p

Organism: Homo sapiens
Source: miRTarBase
Content: experimentally tested microRNA to target interactions; genes are those of the organism named

Weak evidence from PAR-CLIP, PMID 23592263 (1):
- CNN2 (calponin 2)

Weak evidence from PAR-CLIP, PMID 27292025 (1):
RHOB
